Trehalose synthase complex regulatory subunit TSL1 (TSL1, YML100W, UniProt P38427); also called Alpha,alpha-trehalose-phosphate synthase [UDP-forming] 123 kDa subunit

Organism: Saccharomyces cerevisiae S288C
Location: Cytoplasm
General function: Carbohydrate transport and metabolism
Specific function: Regulatory subunit of the trehalose synthase complex that catalyzes the production of trehalose from glucose-6- phosphate and UDP-glucose in a two step process. May stabilize the trehalose synthase complex, and confer sensitivity to physiological concentrations of phosphate and to fructose 6- phosphate

Pathways
Starch and sucrose metabolism (PW002481); Starch and sucrose metabolism (ec00500)

Reactions
Uridine diphosphate glucose + alpha-D-glucose 6 phosphate => Uridine 5'-diphosphate + Trehalose 6-phosphate
Trehalose 6-phosphate + water <=> Trehalose + phosphate

Metabolites
Trehalose; Trehalose 6-phosphate; Uridine diphosphate glucose; Uridine 5'-diphosphate; water; phosphate; alpha-D-glucose 6 phosphate

Gene Ontology
Function: catalytic activity
Process: metabolic process; primary metabolic process; carbohydrate metabolic process; oligosaccharide metabolic process; disaccharide metabolic process; trehalose metabolic process; trehalose biosynthetic process

References
PMID 8404905, PMID 9169872, PMID 9194697, PMID 9837904, PMID 11875433, PMID 14562095, PMID 14562106, PMID 15665377, PMID 17287358, PMID 17563356, PMID 18407956